Pathway: geosmin biosynthesis
Organism: Streptomyces coelicolor (strain ATCC BAA-471 / A3(2) / M145)

Class: Secondary metabolite biosynthesis

Member: Germacradienol/geosmin synthase, gene cyc2 (SCO6073), UniProt Q9X839, EC 4.2.3.22, 4.2.3.75, 4.1.99.16
  (2E,6E)-farnesyl diphosphate + H2O = (1E,4S,5E,7R)-germacra-1(10),5-dien-11-ol + diphosphate [RHEA:22436] PMID:12556563
  (1E,4S,5E,7R)-germacra-1(10),5-dien-11-ol + H2O = (-)-geosmin + acetone [RHEA:30371] PMID:12556563
  (2E,6E)-farnesyl diphosphate = (-)-germacrene D + diphosphate [RHEA:12016] PMID:12556563
  Cofactors: Mg(2+)
